A mathematical model
Converted automatically from a diagram. The converter did not recognize some arrows, so a reaction below may stand for an inhibition or another kind of link.

Compartments: comp_0 (size 1); Endosome (size 1); TATA box (size 1); SARS-CoV-2 (size 1); default (size 1)

Species
- GCLC: symbol species_0; in default; initial 0; GeneID 2729
- NFKB1 [default]: symbol species_1; initial 0; Ensembl ENSG00000109320
- MMP3: symbol species_2; in default; initial 0; Ensembl ENSG00000149968
- nsp7 [default]: symbol species_3; initial 0
- 6. Subgenomic transription: symbol species_4; in SARS-CoV-2; initial 0
- INF-I alpha/ beta: symbol species_5; in TATA box; initial 0
- iron: symbol species_6; in SARS-CoV-2; initial 0; CHEBI:29033
- c2cfa: symbol species_7; in SARS-CoV-2; initial 0
- IKKB: symbol species_8; in default; initial 0; Ensembl ENSG00000104365
- nsp3: symbol species_9; in TATA box; initial 0. nsp3
- TNF: symbol species_10; in default; initial 0; Ensembl ENSG00000232810
- Inflammatory cytokines: symbol species_11; in TATA box; initial 0
- ROS: symbol species_12; in SARS-CoV-2; initial 0; CHEBI:26523
- p65: symbol species_13; in default; initial 0; Ensembl ENSG00000173039
- TMPRSS2: symbol species_14; in SARS-CoV-2; initial 0; Ensembl ENSG00000184012
- MAF: symbol species_15; in default; initial 0; Ensembl ENSG00000186350
- IL1B: symbol species_16; in default; initial 0; Ensembl ENSG00000125538
- PKG2: symbol species_17; in SARS-CoV-2; initial 0; Ensembl ENSG00000138669
- d6f98: symbol species_18; in SARS-CoV-2; initial 0
- ERGIC: symbol species_19; in SARS-CoV-2; initial 0
- GUCY1A2: symbol species_20; in default; initial 0; Ensembl ENSG00000152402
- GUCY1A3: symbol species_21; in default; initial 0; Ensembl ENSG00000164116
- NQO1: symbol species_22; in default; initial 0; GeneID 1728
- ACE2: symbol species_23; in SARS-CoV-2; initial 0; GeneID 59272
- KEAP1 [default]: symbol species_24; initial 0; Ensembl ENSG00000079999
- dimer: symbol species_25; in TATA box; initial 0
- orf1ab: symbol species_26; in SARS-CoV-2; initial 0; UniProt P0DTD1 rep
- ARE: symbol species_27; in default; initial 0
- Release: symbol species_28; in default; initial 0
- nsp7 [SARS-CoV-2]: symbol species_29; initial 0
- GSTA2: symbol species_30; in default; initial 0; GeneID 2939
- cd637: symbol species_31; in SARS-CoV-2; initial 0
- HMOX1 [SARS-CoV-2]: symbol species_32; initial 0; GeneID 3162
- Nrf2 target genes: symbol species_33; in TATA box; initial 0
- Heme: symbol species_34; in SARS-CoV-2; initial 0; HMDB HMDB03178
- RE: symbol species_35; in TATA box; initial 0
- Pro-inflammatory stimuli: symbol species_36; in default; initial 0
- nsp8 [SARS-CoV-2]: symbol species_37; initial 0
- e42c1: symbol species_38; in TATA box; initial 0
- nsp12 [SARS-CoV-2]: symbol species_39; initial 0. RdRp
- 9. Exocytosis: symbol species_40; in SARS-CoV-2; initial 0
- NFE2L2 [TATA box]: symbol species_41; initial 0; Ensembl ENSG00000116044
- Inflammation: symbol species_42; in default; initial 0
- HMOX1 [default]: symbol species_43; initial 0; GeneID 3162
- RELA: symbol species_44; in TATA box; initial 0; Ensembl ENSG00000173039
- GUCY1B3: symbol species_45; in default; initial 0; Ensembl ENSG00000061918
- NFKBIA [default]: symbol species_46; initial 0; Ensembl ENSG00000100906
- RNA: symbol species_47; in comp_0; initial 0
- SARS-CoV-2: symbol species_48; in comp_0; initial 0
- species_49 [default]: initial 0
- NFKBIA [SARS-CoV-2]: symbol species_50; initial 0; Ensembl ENSG00000100906
- NFE2L2 [default]: symbol species_51; initial 0; Ensembl ENSG00000116044
- IRF3 [SARS-CoV-2]: symbol species_52; initial 0; Ensembl ENSG00000126456
- biliverdin: symbol species_53; in TATA box; initial 0; CHEBI:17033
- NOX1: symbol species_54; in SARS-CoV-2; initial 0; Ensembl ENSG00000007952
- orf1: symbol species_55; in SARS-CoV-2; initial 0; GeneID 43740578
- c118a: symbol species_56; in TATA box; initial 0
- GTP: symbol species_57; in SARS-CoV-2; initial 0; CHEBI:37565
- nsp8 [default]: symbol species_58; initial 0
- e1b56: symbol species_59; in SARS-CoV-2; initial 0
- c6501: symbol species_60; in SARS-CoV-2; initial 0
- CO: symbol species_61; in SARS-CoV-2; initial 0; CHEBI:17245
- species_62 [default]: initial 0
- ISRE: symbol species_63; in TATA box; initial 0
- HMOX1 [default]: symbol species_64; initial 0; GeneID 3162
- IKKG: symbol species_65; in default; initial 0; Ensembl ENSG00000269335
- 7. Translation of viral proteins: symbol species_66; in comp_0; initial 0
- IRF3 [default]: symbol species_67; initial 0; Ensembl ENSG00000126456
- SLC7A11: symbol species_68; in default; initial 0; Ensembl ENSG00000151012
- nsp8 [default]: symbol species_69; initial 0
- CXCL8: symbol species_70; in default; initial 0; Ensembl ENSG00000169429
- polymerase
complex: symbol species_71; in default; initial 0
- Viral Infection /
Oxidative stress
: symbol species_72; in default; initial 0
- GUCY1B2: symbol species_73; in default; initial 0; Ensembl ENSG00000123201
- NFKB1 [TATA box]: symbol species_74; initial 0; Ensembl ENSG00000109320
- KEAP1 [SARS-CoV-2]: symbol species_75; initial 0; Ensembl ENSG00000079999
- IL6: symbol species_76; in default; initial 0; Ensembl ENSG00000136244
- 5. viral genome replication: symbol species_77; in SARS-CoV-2; initial 0
- NFE2L2 [default]: symbol species_78; initial 0; Ensembl ENSG00000116044
- cGMP: symbol species_79; in SARS-CoV-2; initial 0; CHEBI:16356
- IL12A: symbol species_80; in default; initial 0; Ensembl ENSG00000168811
- CHUK: symbol species_81; in default; initial 0; Ensembl ENSG00000213341
- GCLM: symbol species_82; in default; initial 0; GeneID 2730
- nsp12 [default]: symbol species_83; initial 0. RdRp
- nsp5: symbol species_84; in SARS-CoV-2; initial 0
- MMP1: symbol species_85; in default; initial 0; Ensembl ENSG00000196611
- CCL2: symbol species_86; in default; initial 0; GeneID 6347

Reactions
1. id212b2183: nsp8 [SARS-CoV-2] <=> nsp12 [SARS-CoV-2]
2. idf6d0067c: INF-I alpha/ beta => 5. viral genome replication
3. idaf8188bc (biochemical reaction): KEAP1 [default] => NFE2L2 [TATA box]
4. id80337e77: PKG2 => NOX1
5. idfc2d23ef: nsp12 [SARS-CoV-2] <=> cd637
6. idc3648734 (biochemical reaction): Heme => CO + biliverdin + iron
   catalyst: HMOX1 [SARS-CoV-2]
7. id4bed82f3 (biochemical reaction): nsp3 => orf1ab
8. id2ce067d0: nsp7 [SARS-CoV-2] <=> nsp8 [SARS-CoV-2]
9. id715b17be (biochemical reaction): IRF3 [default] => IRF3 [SARS-CoV-2]
10. ide46758c0 (biochemical reaction): Viral Infection /
Oxidative stress
 => Pro-inflammatory stimuli
11. id6db3f655 (biochemical reaction): TNF => ROS
12. idfe73c888 (biochemical reaction): species_62 [default] => TMPRSS2
13. id5f742b09 (biochemical reaction): RNA => orf1
14. id1ee79299 (biochemical reaction): ERGIC => 9. Exocytosis
15. id7d319e35: biliverdin => nsp5
16. id7c8aa433 (biochemical reaction): NFE2L2 [TATA box] => c118a
17. id304f255d (biochemical reaction): species_49 [default] => ACE2
18. id10232 (biochemical reaction): GTP => cGMP
   catalyst: d6f98
19. id461dc676 (biochemical reaction): KEAP1 [default] => KEAP1 [SARS-CoV-2]
20. id84003b63 (biochemical reaction): orf1 => orf1ab
21. id985cf82a: biliverdin => nsp3
22. id140331ca (biochemical reaction): c6501 => NFKBIA [SARS-CoV-2]
23. id799a92c8 (biochemical reaction): orf1ab => nsp8 [SARS-CoV-2]
24. iddc9a88f6 (biochemical reaction): polymerase
complex => 6. Subgenomic transription
25. idd9f034dd (biochemical reaction): ARE => Nrf2 target genes
26. id96aeeb87 (biochemical reaction): Pro-inflammatory stimuli => c2cfa
27. id1cbc9d8c (biochemical reaction): CO => d6f98
28. id5c095b76 (biochemical reaction): RE => CXCL8
29. id95630bb2 (biochemical reaction): IL12A => Inflammation
30. id23c9b4cf: HMOX1 [SARS-CoV-2] => Inflammatory cytokines
31. idb56611eb (biochemical reaction): IRF3 [SARS-CoV-2] => INF-I alpha/ beta
32. idcdee20b6 (biochemical reaction): orf1ab => nsp7 [SARS-CoV-2]
33. idef0f5bdd (biochemical reaction): 9. Exocytosis => Release
34. idf4c13a25 (biochemical reaction): NOX1 => ROS
35. idcfd4edd4 (biochemical reaction): 6. Subgenomic transription => 7. Translation of viral proteins
36. id2de4c9e (biochemical reaction): c2cfa => c6501
37. id11298a73 (biochemical reaction): orf1ab => nsp12 [SARS-CoV-2]
38. id25d64634 (biochemical reaction): Viral Infection /
Oxidative stress
 => e1b56
39. id20e0fe5b (biochemical reaction): cd637 => 5. viral genome replication
40. id81a62627: iron => polymerase
complex
41. id407b4cba (biochemical reaction): cGMP => PKG2
42. id1ddcb2e3 (biochemical reaction): c6501 => RELA
43. id2ba69e50 (biochemical reaction): nsp5 => orf1ab

This is WP5113 (SBML model, repository wikipathways/SARS-CoV-2-WikiPathways).



Antiviral and antihypertensive effects of Nrf2 and its link to SARS-CoV-2 infection.
[TRANSCRIPTION_TRANSLATION:idd9f034dd] Invalid interaction type. [TRANSCRIPTION_TRANSLATION:idb56611eb] Invalid interaction type. [TBAR:id7d319e35] Invalid interaction type. [TBAR:idf6d0067c] Invalid interaction type. [TBAR:id81a62627] Invalid interaction type. [TBAR:id80337e77] Invalid interaction type. [TBAR:id985cf82a] Invalid interaction type. [TRANSCRIPTION_TRANSLATION:id84003b63] Invalid interaction type. [LINE:idfc2d23ef] Invalid interaction type. [LINE:id212b2183] Invalid interaction type. [LINE:id2ce067d0] Invalid interaction type. [TRANSCRIPTION_TRANSLATION:id5c095b76] Invalid interaction type. [Label:e0205] Label cannot be part of reaction. Tranforming to Unknown [Label:e1559] Label cannot be part of reaction. Tranforming to Unknown [Label:e618f] Label cannot be part of reaction. Tranforming to Unknown [Label:cc062] Label cannot be part of reaction. Tranforming to Unknown [Label:d1f6e] Label cannot be part of reaction. Tranforming to Unknown [Label:cab5c] Label cannot be part of reaction. Tranforming to Unknown [Label:c5186] Label cannot be part of reaction. Tranforming to Unknown [Label:b3ef3] Label cannot be part of reaction. Tranforming to Unknown [Label:ba91d] Label cannot be part of reaction. Tranforming to Unknown [Label:e22c7] Label cannot be part of reaction. Tranforming to Unknown [ERGIC:bddc5] Shape can not be part of reaction. Tranforming to Unknown [:a29ca] Shape can not be part of reaction. Tranforming to Unknown [:d42ff] Shape can not be part of reaction. Tranforming to Unknown [:d62ec] OVAL cannot be part of a complex. Skipping. [:e8411] OVAL cannot be part of a complex. Skipping. [:e664a] OVAL cannot be part of a complex. Skipping. [:a05bc] OVAL cannot be part of a complex. Skipping. [:b4d90] OVAL cannot be part of a complex. Skipping. [:fb282] OVAL cannot be part of a complex. Skipping. [:cf149] OVAL cannot be part of a complex. Skipping. [:de002] OVAL cannot be part of a complex. Skipping. [:d5803] OVAL cannot be part of a complex. Skipping. [:c96b3] OVAL cannot be part of a complex. Skipping. [:f9135] OVAL cannot be part of a complex. Skipping. [Complex:efd1b] Empty element is invalid [Complex:c487f] Empty element is invalid [Complex:c4bfd] Empty element is invalid